Organism: Homo sapiens
Location: Cytoplasm; Endomembrane system; Peripheral membrane protein; cytoskeleton
General function: Involved in GTP-Rho binding
Specific function: Probably involved in the organization of the actin cytoskeleton. May act downstream of CDC42 to induce actin filament assembly leading to cell shape changes. Induces pseudopodia formation in fibroblasts in a CDC42-dependent manner
Domains: PBD (PF00786)

## Associated metabolites
Guanosine triphosphate

## References
PMID 14702039, PMID 15489334, PMID 18691976, PMID 10490598, PMID 9253601, PMID 11035016, PMID 11584266

Protein: Cdc42 effector protein 2 (gene CDC42EP2, UniProt O14613, HMDBP08319, locus 11q13); also called Binder of Rho GTPases 1